Reaction: NAD+ + H2O + Propanal <-> NADH + H+ + Propanoate (SABIO-RK) (part 1 of 2)

Acinetobacter baylyi: 2,5-dioxovalerate dehydrogenase (EC 1.2.1.26), ACIAD0131 (Q6FFQ0). Source: New insights into the alternative D-glucarate degradation pathway (PMID 18364348).
  H2O + Propanal + NAD+ => H+ + NADH + Propanoate; rate law Michaelis-Menten; recombinant; pH 7.5, 22 °C; Km(Propanal) 0.0003 ± 5e-05 M, concentration(NAD+) 0.004 M, kcat/Km(Propanal) 1900 M^-1 s^-1, kcat 0.58 ± 0.03 s^-1
Bos taurus: aldehyde dehydrogenase (NAD+) (EC 1.2.1.3). Source: Bovine lens aldehyde dehydrogenase. Kinetics and mechanism (PMID 6651766).
  H2O + Propanal + NAD+ => Propanoate + NADH + H+; tissue lens; rate law Michaelis-Menten; Vmax 0.01623 mol s^-1 g^-1, kcat 1.85 s^-1, Km(Propanal) 2.18e-05 M, concentration(Propanal) 0 to 0.01 M, kcat/Km(Propanal) 8.486e+04 M^-1 s^-1
Ctenopharyngodon idella: L-aminoadipate-semialdehyde dehydrogenase (EC 1.2.1.31), aldh7a1 (P84463). Source: Purification, N-terminal sequence determination and enzymatic characterization of antiquitin from the liver of grass carp (PMID 14602152).
  NAD+ + H2O + Propanal => NADH + Propanoate + H+; tissue liver; rate law Michaelis-Menten; pH 9.5, 25 °C; Vmax 4.933e-05 mol s^-1 g^-1, Km(Propanal) 0.00143 M, concentration(NAD+) 0.0025 M, Vmax/Km(Propanal) 0.0345 l g^-1 s^-1
Equus caballus: aldehyde dehydrogenase (NAD+) (EC 1.2.1.3).
  NAD+ + Propanal + H2O => NADH + Propanoate + H+; rate law Activation; pH 7.5, 25 °C; Activation constant(Mg2+) 5e-05 M, concentration(Propanal) 0.00012 M, concentration(unknown compound) 1.12e-06 M, concentration(NAD+) 0.00024 M, concentration(Mg2+) 0 to 0.0008 M
Equus caballus: aldehyde dehydrogenase (NAD+) (EC 1.2.1.3), ALDH2 (P12762). Source: Horse liver aldehyde dehydrogenase. Purification and characterization of two isozymes (PMID 1244351).
  NAD+ + H2O + Propanal => NADH + Propanoate + H+; tissue liver; rate law Michaelis-Menten; recombinant; pH 7, 25 °C; concentration(Propanal) 0.001 M, Vmax 4.083e-06 mol s^-1 g^-1, Km(Propanal) 0 to 1e-07 M, concentration(NAD+) 0.001 M
  NAD+ + H2O + Propanal => Propanoate + H+ + NADH; tissue liver; rate law Michaelis-Menten; recombinant; pH 7, 25 °C; Vmax 2.6e-06 mol s^-1 g^-1, Km(Propanal) 5e-06 M, concentration(Propanal) 0.001 M, concentration(NAD+) 0.001 M
Escherichia coli: aminobutyraldehyde dehydrogenase (EC 1.2.1.19), patD (P77674). Source: Crystal structure and kinetics identify Escherichia coli YdcW gene product as a medium-chain aldehyde dehydrogenase (PMID 15381418).
  Propanal + H2O + NAD+ => H+ + Propanoate + NADH; recombinant; pH 7.7, 22 °C; concentration(Propanal) 0 to 0.1 M, Vmax/Km(Propanal) 450 M^-1 s^-1, concentration(unknown compound) 5e-07 to 1e-06 M, concentration(NAD+) 0.0005 M, Vmax 0.3667 ± 0.025 s^-1, Km(Propanal) 0.0008 ± 0.0001 M
Homo sapiens: succinate-semialdehyde dehydrogenase (NAD+) (EC 1.2.1.24), ALDH5A1 (P51649). Source: Human brain high Km aldehyde dehydrogenase: purification, characterization, and identification as NAD+ -dependent succinic semialdehyde dehydrogenase (PMID 3190233).
  NAD+ + Propanal + H2O => H+ + NADH + Propanoate; tissue brain; rate law Michaelis-Menten; pH 9, 25 °C; concentration(Propanal) 0.0001 to 0.013 M, concentration(NAD+) 0.0005 M, Vmax 5.667e-05 mol s^-1 g^-1, Km(Propanal) 0.000578 M
Homo sapiens: aldehyde dehydrogenase (NAD+) (EC 1.2.1.3).
  NAD+ + H2O + Propanal => H+ + NADH + Propanoate; rate law Michaelis-Menten; pH 7.4; Km(Propanal) 8e-06 M, Vmax 5.167e-06 mol s^-1 g^-1, concentration(NAD+) 0.0005 M, concentration(Propanal) 3e-06 to 4.2e-05 M
  NAD+ + H2O + Propanal => Propanoate + H+ + NADH; rate law Michaelis-Menten; pH 9; Km(Propanal) 9e-06 M, concentration(NAD+) 0.0005 M, concentration(Propanal) 3e-06 to 4.2e-05 M, Vmax 9.333e-06 mol s^-1 g^-1
  H2O + Propanal + NAD+ => NADH + H+ + Propanoate; rate law Michaelis-Menten; pH 9; concentration(Propanal) 3e-06 to 4.2e-05 M, Km(Propanal) 1.26e-05 M, concentration(NAD+) 0.0005 M, Vmax 8e-06 mol s^-1 g^-1
  Propanal + H2O + NAD+ => NADH + Propanoate + H+; rate law Michaelis-Menten; recombinant; pH 9, 37 °C; Km(Propanal) 4.8e-05 M, concentration(NAD+) 0.0005 M
  NAD+ + Propanal + H2O => H+ + Propanoate + NADH; rate law Michaelis-Menten; pH 7, 22 °C; concentration(Propanal) 0.001 to 0.02 M, concentration(NAD+) 0.001 M, Vmax 6.667e-06 to 1e-05 mol s^-1 g^-1, Km(Propanal) 0.001 M
  Propanal + H2O + NAD+ => NADH + Propanoate + H+; rate law Michaelis-Menten; pH 7, 22 °C; Vmax 6.667e-06 to 1e-05 mol s^-1 g^-1, Km(Propanal) 5e-06 M, concentration(Propanal) 0 to 5e-05 M, concentration(NAD+) 0.001 M
  Propanal + NAD+ + H2O => NADH + Propanoate + H+; rate law Michaelis-Menten; pH 7, 22 °C; Vmax 1.333e-05 to 1.75e-05 mol s^-1 g^-1, concentration(NAD+) 0.001 M, Km(Propanal) 7e-07 M, concentration(Propanal) 0 to 0.02 M
  H2O + Propanal + NAD+ => NADH + Propanoate + H+; rate law Michaelis-Menten; pH 9.5, 22 °C; Km(Propanal) 1.1e-05 M, Vmax 1.5e-05 mol s^-1 g^-1, concentration(Propanal) 0 to 0.02 M, concentration(NAD+) 0.002 M
  NAD+ + H2O + Propanal => Propanoate + NADH + H+; rate law Michaelis-Menten; pH 9.5, 22 °C; concentration(NAD+) 0 to 0.002 M, Vmax 2e-05 mol s^-1 g^-1, Km(NAD+) 7e-05 M, concentration(Propanal) 0.0135 M
  NAD+ + Propanal + H2O => Propanoate + NADH + H+; rate law Michaelis-Menten; pH 9, 25 °C; Km(Propanal) 1e-06 M, concentration(Propanal) 0 to 0.001 M, concentration(NAD+) 0.0005 M
  Propanal + H2O + NAD+ => Propanoate + H+ + NADH; pH 8.8; concentration(Propanal) 0.003 M, concentration(NAD+) 0.0025 M, Km(Propanal) 3e-05 M
Homo sapiens: aldehyde dehydrogenase (NAD+) (EC 1.2.1.3). Source: Aldehyde dehydrogenase. Covalent intermediate in aldehyde dehydrogenation and ester hydrolysis (PMID 1546951).
  Propanal + H2O + NAD+ => H+ + Propanoate + NADH; tissue liver; rate law Michaelis-Menten; pH 7, 25 °C; kcat 8.333e-06 mol s^-1 g^-1, concentration(NAD+) 0.0005 M, concentration(unknown compound) 2.38e-07 M, Km(Propanal) 4.6e-06 M
  NAD+ + Propanal + H2O => H+ + Propanoate + NADH; tissue liver
Homo sapiens: aldehyde dehydrogenase (NAD+) (EC 1.2.1.3). Source: Two aldehyde dehydrogenases from human liver. Isolation via affinity chromatography and characterization of the isozymes (PMID 18196).
  H2O + Propanal + NAD+ => NADH + H+ + Propanoate; tissue liver; rate law Michaelis-Menten; pH 7, 22 °C; Km(NAD+) 4e-05 M, concentration(NAD+) 0 to 0.001 M, concentration(Propanal) 0.0136 M, Vmax 6.667e-06 to 1e-05 mol s^-1 g^-1
  Propanal + H2O + NAD+ => H+ + NADH + Propanoate; tissue liver; rate law Michaelis-Menten; pH 7, 22 °C; concentration(NAD+) 0 to 0.001 M, Vmax 1.333e-05 to 1.75e-05 mol s^-1 g^-1, Km(NAD+) 7e-05 M, concentration(Propanal) 0.0136 M
  H2O + Propanal + NAD+ => Propanoate + NADH + H+; tissue liver; rate law Michaelis-Menten; pH 9.5, 22 °C; concentration(NAD+) 0 to 0.002 M, Vmax 1.5e-05 mol s^-1 g^-1, Km(NAD+) 8e-06 M, concentration(Propanal) 0.0135 M
  NAD+ + H2O + Propanal => NADH + Propanoate + H+; tissue liver; rate law Michaelis-Menten; pH 9.5, 22 °C; Km(Propanal) 1.2e-06 M, concentration(NAD+) 0.002 M, Vmax 2e-05 mol s^-1 g^-1, concentration(Propanal) 0 to 0.02 M
  H2O + NAD+ + Propanal => H+ + Propanoate + NADH; tissue liver; inhibited by Disulfiram; rate law Competitive inhibition; pH 7, 22 °C; concentration(Propanal) 0.0136 M, Ki(Disulfiram) 2e-08 M, Vmax 6.667e-06 to 1e-05 mol s^-1 g^-1, concentration(NAD+) 4e-05 to 0.004 M
Homo sapiens: aldehyde dehydrogenase (NAD+) (EC 1.2.1.3). Source: Purification and partial characterization of Aldehyde Dehydrogenase from human Erythrocytes (PMID 224930).
  NAD+ + H2O + Propanal => H+ + Propanoate + NADH; tissue erythrocyte; pH 7.4, 22 °C; Km(NAD+) 1.5e-05 M, concentration(Propanal) 0.008 M
  Propanal + NAD+ + H2O => NADH + Propanoate + H+; tissue erythrocyte; pH 7.4, 22 °C; concentration(Propanal) 0 to 7e-05 M, Vmax 4.5e-06 mol s^-1 g^-1, Km(Propanal) 9e-06 M, concentration(NAD+) 0.001 M
  NAD+ + Propanal + H2O => H+ + NADH + Propanoate; tissue erythrocyte; inhibited by Chloral hydrate; rate law Competitive inhibition; pH 7.4, 22 °C; concentration(unknown compound) 1.3e-07 M, concentration(Propanal) 0.00075 to 0.004 M, Ki(Chloral hydrate) 0.00017 M, concentration(NAD+) 0.001 M, concentration(Chloral hydrate) 0 to 0.0003 M
Homo sapiens: aldehyde dehydrogenase (NAD+) (EC 1.2.1.3). Source: Isolation and characterization of human liver aldehyde dehydrogenase (PMID 4387261).
  NAD+ + Propanal + H2O => NADH + Propanoate + H+; tissue liver; rate law Michaelis-Menten; pH 7.2, 25 °C; Vmax 5.833e-08 mol s^-1 g^-1, Km(Propanal) 6.1e-07 M, concentration(NAD+) 0.006 M
  H2O + Propanal + NAD+ => Propanoate + H+ + NADH; tissue liver; rate law Michaelis-Menten; pH 9.6, 25 °C; concentration(NAD+) 0.006 M, Km(Propanal) 4.2e-07 M, Vmax 2.55e-07 mol s^-1 g^-1
  H2O + NAD+ + Propanal => NADH + H+ + Propanoate; tissue liver; rate law Michaelis-Menten; pH 7.2, 25 °C; Vmax 5.833e-08 mol s^-1 g^-1, Km(NAD+) 0.00059 M, concentration(Propanal) 1 M
  H2O + NAD+ + Propanal => H+ + Propanoate + NADH; tissue liver; rate law Michaelis-Menten; pH 9.6, 25 °C; Vmax 2.55e-07 mol s^-1 g^-1, concentration(Propanal) 1 M, Km(NAD+) 0.00062 M
  H2O + Propanal + NAD+ => NADH + H+ + Propanoate; tissue liver; inhibited by p-Chloromercuribenzoate
  NAD+ + H2O + Propanal => Propanoate + NADH + H+; tissue liver; inhibited by Disulfiram
  Propanal + NAD+ + H2O => H+ + Propanoate + NADH; tissue liver; inhibited by Chloral hydrate
  NAD+ + Propanal + H2O => Propanoate + H+ + NADH; tissue liver; inhibited by N,N'-Bis(dichloroacetyl)-1,8-octanediamine
Homo sapiens: aldehyde dehydrogenase (NAD+) (EC 1.2.1.3). Source: Kinetics and Specificity of Human Liver Aldehyde Dehydrogenases toward Aliphatic, Aromatic, and Fused Polycyclic Aldehydes (PMID 8605195).
  H2O + Propanal + NAD+ => H+ + Propanoate + NADH; tissue liver; pH 9.5, 25 °C; Km(Propanal) 4.5e-06 ± 3e-07 M, kcat 11.67 ± 0.7833 s^-1
Homo sapiens: aldehyde dehydrogenase (NAD+) (EC 1.2.1.3), ALDH1A1 (P00352). Source: Human aldehyde dehydrogenase. Activity with aldehyde metabolites of monoamines, diamines, and polyamines (PMID 2071588).
  NAD+ + H2O + Propanal => H+ + Propanoate + NADH; tissue liver; rate law Michaelis-Menten; pH 7, 25 °C; kcat/Km(Propanal) 1 l g^-1 s^-1, kcat 4.667e-06 mol s^-1 g^-1, concentration(Propanal) 0 to 0.001 M, Km(Propanal) 5e-06 M, concentration(NAD+) 0.0005 M
Homo sapiens: aldehyde dehydrogenase (NAD+) (EC 1.2.1.3), ALDH2 (P05091). Source: Mechanism of inhibition of aldehyde dehydrogenase by citral, a retinoid antagonist (PMID 10411631).
  Propanal + NAD+ + H2O => Propanoate + H+ + NADH; tissue liver; inhibited by cis-Citral; rate law Noncompetitive inhibition; pH 7.4, 25 °C; concentration(unknown compound) 9.8e-09 to 1.17e-08 M, Ki(cis-Citral) 8.3e-06 M, concentration(cis-Citral) 0 to 0.0001 M, Vmax 5e-06 mol s^-1 g^-1, Km(Propanal) 8e-07 M, concentration(NAD+) 0.0023 M, concentration(Propanal) 5e-06 to 2e-05 M, Ki(cis-Citral) 0.000148 M
  Propanal + NAD+ + H2O => H+ + Propanoate + NADH; tissue liver; inhibited by Geranial; rate law Noncompetitive inhibition; pH 7.4, 25 °C; concentration(NAD+) 0.0023 M, concentration(Propanal) 6e-06 to 4.8e-05 M, concentration(unknown compound) 9.8e-09 to 1.17e-08 M, Ki(Geranial) 3e-07 M, Km(Propanal) 8e-07 M, concentration(Geranial) 0 to 8e-06 M, Vmax 5e-06 mol s^-1 g^-1
Homo sapiens: aldehyde dehydrogenase (NAD+) (EC 1.2.1.3), ALDH2 (P05091). Source: Aldehyde dehydrogenase. Covalent intermediate in aldehyde dehydrogenation and ester hydrolysis (PMID 1546951).
  H2O + NAD+ + Propanal => Propanoate + H+ + NADH; tissue liver; rate law Michaelis-Menten; pH 7, 25 °C; Km(Propanal) 8e-07 to 1e-06 M, kcat 3.333e-06 to 5e-06 mol s^-1 g^-1, concentration(NAD+) 0.0005 M, concentration(unknown compound) 3.22e-07 M
  NAD+ + H2O + Propanal => NADH + H+ + Propanoate; tissue liver
Homo sapiens: aldehyde dehydrogenase (NAD+) (EC 1.2.1.3), ALDH2 (P05091). Source: Human aldehyde dehydrogenase. Activity with aldehyde metabolites of monoamines, diamines, and polyamines (PMID 2071588).
  H2O + Propanal + NAD+ => NADH + Propanoate + H+; tissue liver; rate law Michaelis-Menten; pH 7, 25 °C; kcat/Km(Propanal) 6.167 l g^-1 s^-1, kcat 5e-06 mol s^-1 g^-1, concentration(NAD+) 0.0005 M, Km(Propanal) 8e-07 M, concentration(Propanal) 0 to 0.001 M
Homo sapiens: aldehyde dehydrogenase (NAD+) (EC 1.2.1.3), ALDH2 (P05091). Source: Effects of changing glutamate 487 to lysine in rat and human liver mitochondrial aldehyde dehydrogenase. A model to study human (Oriental type) class 2 aldehyde dehydrogenase (PMID 7910607).
  Propanal + H2O + NAD+ => H+ + Propanoate + NADH; tissue liver; rate law Michaelis-Menten; recombinant; pH 7.4, 25 °C; concentration(Propanal) 0 to 1.4e-05 M, Km(Propanal) 6e-07 M, concentration(NAD+) 0.0008 M, kcat 3.417 s^-1
  H2O + Propanal + NAD+ => NADH + Propanoate + H+; tissue liver
  H2O + NAD+ + Propanal => Propanoate + NADH + H+; tissue liver
  NAD+ + Propanal + H2O => NADH + Propanoate + H+; tissue liver
  H2O + Propanal + NAD+ => H+ + NADH + Propanoate; tissue liver
  Propanal + H2O + NAD+ => Propanoate + H+ + NADH; tissue liver; rate law Michaelis-Menten; recombinant; pH 7.4, 25 °C; kcat 3.417 s^-1, concentration(NAD+) 0 to 0.0008 M, concentration(Propanal) 0.0001 M, Km(NAD+) 2.8e-05 M
  NAD+ + Propanal + H2O => NADH + Propanoate + H+; tissue liver; rate law Sequential ordered Bi Bi; recombinant; pH 7.4, 25 °C; Kd(NAD+) 1.3e-05 M, concentration(Propanal) 2.8e-07 to 1.4e-06 M, Km(Propanal) 8.2e-07 M, kcat 3.183 s^-1, kcat/Km(NAD+) 3.167e+05 M^-1 s^-1, Ki(NADH) 1.1e-05 M, Km(NAD+) 1e-05 M, concentration(NAD+) 4.2e-06 to 8.4e-05 M
  Propanal + NAD+ + H2O => H+ + Propanoate + NADH; tissue liver
Homo sapiens: aldehyde dehydrogenase (NAD+) (EC 1.2.1.3), ALDH2 (P05091). Source: Kinetics and Specificity of Human Liver Aldehyde Dehydrogenases toward Aliphatic, Aromatic, and Fused Polycyclic Aldehydes (PMID 8605195).
  Propanal + NAD+ + H2O => H+ + Propanoate + NADH; tissue liver; pH 9.5, 25 °C; Km(Propanal) 9.5e-08 ± 5e-09 M, kcat 19.67 ± 2.667 s^-1
Homo sapiens: aldehyde dehydrogenase (NAD+) (EC 1.2.1.3), ALDH2 (P05091). Source: Involvement of glutamate 399 and lysine 192 in the mechanism of human liver mitochondrial aldehyde dehydrogenase (PMID 9228057).
  NAD+ + Propanal + H2O => NADH + H+ + Propanoate; tissue liver; rate law Michaelis-Menten; recombinant; pH 7.4, 25 °C; kcat 3.167 s^-1, Km(NAD+) 2.7e-05 M, concentration(NAD+) 0 to 0.001 M, Vmax 1.433e-05 mol s^-1 g^-1, concentration(Propanal) 1.4e-05 M
  NAD+ + Propanal + H2O => NADH + Propanoate + H+; tissue liver
  H2O + NAD+ + Propanal => Propanoate + H+ + NADH; tissue liver
  H2O + NAD+ + Propanal => H+ + Propanoate + NADH; tissue liver
  H2O + NAD+ + Propanal => Propanoate + NADH + H+; tissue liver
  H2O + Propanal + NAD+ => H+ + NADH + Propanoate; tissue liver
  H2O + NAD+ + Propanal => H+ + NADH + Propanoate; tissue liver
  H2O + NAD+ + Propanal => Propanoate + NADH + H+; tissue liver; rate law Michaelis-Menten; recombinant; pH 7.4, 25 °C; Km(Propanal) 5e-07 M, kcat 3.167 s^-1, concentration(NAD+) 0.001 M, concentration(Propanal) 0 to 1.4e-05 M, Vmax 1.433e-05 mol s^-1 g^-1
  NAD+ + Propanal + H2O => H+ + NADH + Propanoate; tissue liver
  NAD+ + H2O + Propanal => NADH + H+ + Propanoate; tissue liver
  Propanal + H2O + NAD+ => H+ + NADH + Propanoate; tissue liver
  Propanal + NAD+ + H2O => Propanoate + H+ + NADH; tissue liver
  NAD+ + H2O + Propanal => Propanoate + NADH + H+; tissue liver
Homo sapiens: aldehyde dehydrogenase (NAD+) (EC 1.2.1.3), ALDH9A1 (P49189). Source: Human aldehyde dehydrogenase. Activity with aldehyde metabolites of monoamines, diamines, and polyamines (PMID 2071588).
  H2O + NAD+ + Propanal => Propanoate + H+ + NADH; tissue liver; rate law Michaelis-Menten; pH 7, 25 °C; kcat/Km(Propanal) 0.5 l g^-1 s^-1, Km(Propanal) 9.5e-06 ± 2.5e-06 M, concentration(NAD+) 0.0005 M, kcat 5e-06 ± 5e-07 mol s^-1 g^-1
Homo sapiens: aldehyde dehydrogenase (NAD+) (EC 1.2.1.3), ALDH9A1 (P49189). Source: Human aldehyde dehydrogenase. Purification and characterization of a third isozyme with low Km for gamma-aminobutyraldehyde (PMID 2925663).
  NAD+ + Propanal + H2O => Propanoate + NADH + H+; tissue liver; rate law Michaelis-Menten; pH 7.4; Vmax 3.333e-06 mol s^-1 g^-1, concentration(Propanal) 3e-06 to 4.2e-05 M, concentration(NAD+) 0.0005 M, Km(Propanal) 9.6e-06 M
Homo sapiens: aldehyde dehydrogenase (NAD+) (EC 1.2.1.3), ALDH9A1 (P49189). Source: Human aldehyde dehydrogenase E3 isozyme is a betaine aldehyde dehydrogenase (PMID 7646513).
  NAD+ + Propanal + H2O => Propanoate + H+ + NADH; tissue liver; rate law Michaelis-Menten; pH 7.4, 25 °C; Km(Propanal) 4e-06 M, concentration(NAD+) 0.0005 M
Homo sapiens: aldehyde dehydrogenase (NAD+) (EC 1.2.1.3), ALDH7A1 (P49419). Source: Aldehyde dehydrogenase 7A1 (ALDH7A1) is a novel enzyme involved in cellular defense against hyperosmotic stress (PMID 20207735).
  Propanal + NAD+ + H2O => H+ + NADH + Propanoate; rate law Michaelis-Menten; recombinant; pH 8, 25 °C; concentration(NAD+) 0.001 M, Km(Propanal) 0.0006474 ± 3.85e-05 M, Vmax/Km(Propanal) 0.001833 l g^-1 s^-1, Vmax 1.165e-06 ± 1.5e-08 mol s^-1 g^-1
Homo sapiens: retinal dehydrogenase (EC 1.2.1.36), ALDH1A1 (P00352). Source: Molecular cloning and baculovirus expression of the rabbit corneal aldehyde dehydrogenase (ALDH1A1) cDNA (PMID 12941160).
  Propanal + NAD+ + H2O => NADH + Propanoate; tissue corneal epithelium; rate law Michaelis-Menten; recombinant; pH 8, 25 °C; Km(Propanal) 0.0001372 ± 1.85e-05 M, Vmax 1.246e-05 ± 3.483e-07 mol s^-1 g^-1, concentration(NAD+) 0.001 M, concentration(Propanal) 2e-06 to 0.01 M
Homo sapiens: long-chain-aldehyde dehydrogenase (EC 1.2.1.48). Source: Human liver fatty aldehyde dehydrogenase: microsomal localization, purification, and biochemical characterization (PMID 9133646).
  H2O + NAD+ + Propanal => Propanoate + NADH; tissue liver; pH 9.8, 37 °C; concentration(unknown compound) 0.01 mg/ml, concentration(NAD+) 0.0015 M, Vmax 0.0002 mol s^-1 g^-1, Vmax/Km(Propanal) 0.1667 l g^-1 s^-1, Km(Propanal) 0.0013 M
Homo sapiens: aldehyde dehydrogenase [NAD(P)+] (EC 1.2.1.5).
  NAD+ + H2O + Propanal => H+ + Propanoate + NADH; rate law Michaelis-Menten; pH 8.1, 37 °C; Vmax/Km(Propanal) 0.015 l g^-1 s^-1, concentration(Propanal) 0.004 to 0.06 M, concentration(NAD+) 0.001 M, Km(Propanal) 0.01906 M, Vmax 0.0002731 mol s^-1 g^-1
Homo sapiens: aldehyde dehydrogenase [NAD(P)+] (EC 1.2.1.5), ALDH3A1 (P30838). Source: Identification and characterization of a novel class 3 aldehyde dehydrogenase overexpressed in a human breast adenocarcinoma cell line exhibiting oxazaphosphorine-specific acquired resistance (PMID 8328987).
  H2O + Propanal + NAD+ => Propanoate + H+ + NADH; tissue breast cancer cell
  values for wildtype ALDH class 3, pH 8.1, 37.0 °C: Km(Propanal) 0.01906 M
Homo sapiens: L-glutamate gamma-semialdehyde dehydrogenase (EC 1.2.1.88).
  H2O + NAD+ + Propanal => NADH + Propanoate + H+; rate law Michaelis-Menten; pH 7, 25 °C; Vmax/Km(Propanal) 0.0045 l g^-1 s^-1, concentration(Propanal) 0.0008 to 0.013 M, Km(Propanal) 0.0094 M, Vmax 4.167e-05 mol s^-1 g^-1, concentration(NAD+) 0.0005 M
  NAD+ + H2O + Propanal => NADH + H+ + Propanoate; rate law Michaelis-Menten; pH 8.5, 25 °C; Vmax/Km(Propanal) 0.009167 l g^-1 s^-1, concentration(Propanal) 0.0008 to 0.013 M, Vmax 0.000165 mol s^-1 g^-1, Km(Propanal) 0.018 M, concentration(NAD+) 0.0005 M
Methanocaldococcus jannaschii: lactaldehyde dehydrogenase (EC 1.2.1.22), MJ1411 (Q58806). Source: Identification of lactaldehyde dehydrogenase in Methanocaldococcus jannaschii and its involvement in production of lactate for F420 biosynthesis (PMID 16585745).
  NAD+ + Propanal + H2O => NADH + H+ + Propanoate; rate law Michaelis-Menten; recombinant; pH 7.5, 22 °C; concentration(NAD+) 0.0025 M, kcat 3 s^-1, kcat/Km(Propanal) 1e+04 M^-1 s^-1, concentration(Propanal) 0.00013 to 0.003 M, Km(Propanal) 0.000284 M, concentration(unknown compound) 0.001 mg/ml
Oryctolagus cuniculus: aldehyde dehydrogenase (NAD+) (EC 1.2.1.3).
  H2O + NAD+ + Propanal => H+ + NADH + Propanoate; rate law Michaelis-Menten; pH 9, 25 °C; Km(Propanal) 0.000294 M, concentration(Propanal) 0 to 0.0005 M, concentration(NAD+) 5e-06 M
Oryctolagus cuniculus: retinal dehydrogenase (EC 1.2.1.36), ALDH1A1 (Q8MI17). Source: Molecular cloning and baculovirus expression of the rabbit corneal aldehyde dehydrogenase (ALDH1A1) cDNA (PMID 12941160).
  Propanal + NAD+ + H2O => NADH + Propanoate; tissue corneal epithelium; rate law Michaelis-Menten; recombinant; pH 8, 25 °C; concentration(Propanal) 2e-06 to 0.01 M, Vmax 8.717e-06 ± 3.7e-07 mol s^-1 g^-1, Km(Propanal) 6.62e-05 ± 1.27e-05 M, concentration(NAD+) 0.001 M